Equation: arsenate + D-glyceraldehyde 3-phosphate + NAD(+) = 1-arsono-3-phospho-D-glycerate + NADH + H(+)
Left side:
- arsenate [arsenate(2−)]: CHEBI:48597; formula AsHO4, charge -2; SMILES O=[As]([O-])([O-])O
- D-glyceraldehyde 3-phosphate [D-glyceraldehyde 3-phosphate(2−)]: CHEBI:59776; formula C3H5O6P, charge -2; SMILES O=C[C@H](O)COP(=O)([O-])[O-]
- NAD(+) [NAD(1−)]: CHEBI:57540; formula C21H26N7O14P2, charge -1; SMILES NC(=O)c1ccc[n+]([C@@H]2O[C@H](COP(=O)([O-])OP(=O)([O-])OC[C@H]3O[C@@H](n4cnc5c(N)ncnc54)[C@H](O)[C@@H]3O)[C@@H](O)[C@H]2O)c1
Right side:
- 1-arsono-3-phospho-D-glycerate [1-arsono-3-phospho-D-glycerate(4−)]: CHEBI:176523; formula C3H4AsO10P, charge -4; SMILES O=C(O[As](=O)([O-])[O-])[C@H](O)COP(=O)([O-])[O-]
- NADH [NADH(2−)]: CHEBI:57945; formula C21H27N7O14P2, charge -2; SMILES NC(=O)C1=CN([C@@H]2O[C@H](COP(=O)([O-])OP(=O)([O-])OC[C@H]3O[C@@H](n4cnc5c(N)ncnc54)[C@H](O)[C@@H]3O)[C@@H](O)[C@H]2O)C=CC1
- H(+) [hydron]: CHEBI:15378; formula H, charge 1; SMILES [H+]
Reaction SMILES (left to right): O=[As]([O-])([O-])O.[H]C(=O)[C@H](O)COP(=O)([O-])[O-].NC(=O)C1=CC=C[N+]([C@@H]2O[C@H](COP(=O)([O-])OP(=O)([O-])OC[C@H]3O[C@@H](N4C=NC5=C4N=CN=C5N)[C@H](O)[C@@H]3O)[C@@H](O)[C@H]2O)=C1>>O=C(O[As](=O)([O-])[O-])[C@H](O)COP(=O)([O-])[O-].NC(=O)C1=CN([C@@H]2O[C@H](COP(=O)([O-])OP(=O)([O-])OC[C@H]3O[C@@H](N4C=NC5=C4N=CN=C5N)[C@H](O)[C@@H]3O)[C@@H](O)[C@H]2O)C=CC1.[H+]
Status: approved, chemically balanced.

Literature: PMID:29717010, PMID:26991003

Enzyme classification: EC 1.2.1.107, glyceraldehyde-3-phosphate dehydrogenase (arsenate-transferring)
Cross-references: MetaCyc RXN1YI0-11; KEGG R12785
Rhea entry RHEA:68560.
